Niacinamide
Mammalia, Comparative Toxicogenomics Database, MeSH D009536

Niacinamide results in decreased activity of protein:
- FOXO4 (PMID 16012755)

Interactions in context:
- Niacinamide inhibits the reaction [SIRT1 protein results in increased activity of FOXO4 protein] (PMID 16012755)
